GIS regulon
Arabidopsis thaliana, AGRIS AtRegNet

Regulator gene: AT3G58070, C2H2 and C2HC zinc fingers superfamily protein

Targets (2):
- CYP98A3 (AT2G40890), cytochrome P450, family 98, subfamily A, polypeptide 3: direct, PMID 25533953
- REV (AT5G60690), Homeobox-leucine zipper family protein / lipid-binding START domain-containing protein: direct, Taylor-Teeples et al. 2014, PMID 25533953
